EFNA1
Organism: Homo sapiens
Protein name: Ephrin-A1

Receptors in cell-cell communication lists:
EPHA2 (Ephrin type-A receptor 2): listed by Baccin 2019 (via LIANA), CellCall (via LIANA), CellChatDB (via LIANA), CellChatDB v2, CellPhoneDB (via LIANA), CellPhoneDB v5, CellTalkDB, Cellinker (via LIANA), ConnectomeDB2025, EMBRACE (via LIANA), HPMR (via LIANA), ICELLNET v2, LIANA consensus, LRdb, NicheNet v1, NicheNet v2, OmniPath ligrecextra, Pavlicev 2017, Ramilowski 2015, Raredon 2019, connectomeDB2020, iTALK; EPHA signalling; cell-cell contact; Signaling by Ephrin; ligand-receptor; Growth factor: Ephrins; plasma membrane ligand; literature supported; stimulation; Ephrins; PMID 15114347, 24003208, 11114742, 11248553, 14692877, 8755474, 7973638, 11146556, 15777695, 22568954, 32170114, 19525919, 9576626, 20505120, 19573808, 9330863, 8139691, 35124461, 22244754, 18988627, 23331499
EPHA1 (Ephrin type-A receptor 1): listed by Baccin 2019 (via LIANA), CellCall (via LIANA), CellChatDB (via LIANA), CellChatDB v2, CellPhoneDB (via LIANA), CellPhoneDB v5, CellTalkDB, Cellinker (via LIANA), ConnectomeDB2025, EMBRACE (via LIANA), HPMR (via LIANA), ICELLNET v2, LIANA consensus, LRdb, NicheNet v1, NicheNet v2, OmniPath ligrecextra, Pavlicev 2017, Ramilowski 2015, connectomeDB2020, iTALK; EPHA signalling; cell-cell contact; Signaling by Ephrin; ligand-receptor; Growth factor: Ephrins; plasma membrane ligand; literature supported; stimulation; PMID 15114347, 24003208, 11114742, 9330863, 8755474, 11519828, 17634955, 19118217, 22568954, 9267020, 9576626, 18988627, 23331499
EPHA4 (Ephrin type-A receptor 4): listed by Baccin 2019 (via LIANA), CellCall (via LIANA), CellChatDB (via LIANA), CellChatDB v2, CellPhoneDB (via LIANA), CellPhoneDB v5, CellTalkDB, Cellinker (via LIANA), ConnectomeDB2025, EMBRACE (via LIANA), ICELLNET v2, LIANA consensus, LRdb, NicheNet v1, NicheNet v2, OmniPath ligrecextra, Pavlicev 2017, Ramilowski 2015, Raredon 2019, connectomeDB2020, iTALK; EPHA signalling; cell-cell contact; Signaling by Ephrin; ligand-receptor; Growth factor: Ephrins; plasma membrane ligand; inferred from the human pair; literature supported; stimulation; Ephrins; PMID 15114347, 24003208, 11114742, 9330863, 8755474, 10366629, 12775584, 22568954, 19836338, 9576626, 23331499, 16189514
EPHA7 (Ephrin type-A receptor 7): listed by Baccin 2019 (via LIANA), CellCall (via LIANA), CellChatDB (via LIANA), CellChatDB v2, CellPhoneDB (via LIANA), CellPhoneDB v5, CellTalkDB, Cellinker (via LIANA), ConnectomeDB2025, EMBRACE (via LIANA), HPMR (via LIANA), ICELLNET v2, LIANA consensus, LRdb, NicheNet v1, NicheNet v2, OmniPath ligrecextra, Pavlicev 2017, Ramilowski 2015, connectomeDB2020, iTALK; EPHA signalling; cell-cell contact; Signaling by Ephrin; ligand-receptor; Growth factor: Ephrins; plasma membrane ligand; inferred from the human pair; literature supported; stimulation; PMID 15114347, 24003208, 11114742, 9330863, 8755474, 22568954, 9576626, 23331499, 16189514
EPHA3 (Ephrin type-A receptor 3): listed by Baccin 2019 (via LIANA), CellCall (via LIANA), CellChatDB (via LIANA), CellChatDB v2, CellPhoneDB v5, CellTalkDB, Cellinker (via LIANA), ConnectomeDB2025, EMBRACE (via LIANA), ICELLNET v2, LIANA consensus, LRdb, NicheNet v1, NicheNet v2, OmniPath ligrecextra, Pavlicev 2017, Ramilowski 2015, Raredon 2019, connectomeDB2020, iTALK; EPHA signalling; cell-cell contact; Signaling by Ephrin; ligand-receptor; Growth factor: Ephrins; plasma membrane ligand; inferred from the human pair; literature supported; stimulation; Ephrins; PMID 15114347, 24003208, 11114742, 9330863, 8070404, 22568954, 21071413, 9576626, 9195962, 18988627, 23331499
EPHA5 (Ephrin type-A receptor 5): listed by Baccin 2019 (via LIANA), CellCall (via LIANA), CellChatDB (via LIANA), CellChatDB v2, CellPhoneDB (via LIANA), CellPhoneDB v5, CellTalkDB, Cellinker (via LIANA), ConnectomeDB2025, EMBRACE (via LIANA), ICELLNET v2, LIANA consensus, LRdb, NicheNet v1, NicheNet v2, OmniPath ligrecextra, Pavlicev 2017, Ramilowski 2015, connectomeDB2020, iTALK; EPHA signalling; cell-cell contact; Signaling by Ephrin; ligand-receptor; Growth factor: Ephrins; plasma membrane ligand; inferred from the human pair; literature supported; stimulation; PMID 15114347, 24003208, 11114742, 9330863, 8755474, 22568954, 9576626, 23331499
EPHA8 (Ephrin type-A receptor 8): listed by Baccin 2019 (via LIANA), CellCall (via LIANA), CellChatDB (via LIANA), CellChatDB v2, CellPhoneDB (via LIANA), CellPhoneDB v5, CellTalkDB, Cellinker (via LIANA), ConnectomeDB2025, EMBRACE (via LIANA), ICELLNET v2, LIANA consensus, LRdb, NicheNet v1, NicheNet v2, OmniPath ligrecextra, Pavlicev 2017, Ramilowski 2015, connectomeDB2020, iTALK; EPHA signalling; cell-cell contact; Signaling by Ephrin; ligand-receptor; Growth factor: Ephrins; plasma membrane ligand; inferred from the human pair; literature supported; stimulation; PMID 15114347, 24003208, 11114742, 10515610, 22568954, 9576626, 23331499, 17420126
EPHA6 (Ephrin type-A receptor 6): listed by Baccin 2019 (via LIANA), CellCall (via LIANA), CellTalkDB, Cellinker (via LIANA), ConnectomeDB2025, EMBRACE (via LIANA), LIANA consensus, LRdb, NicheNet v1, NicheNet v2, OmniPath ligrecextra, Ramilowski 2015, Raredon 2019, connectomeDB2020, iTALK; plasma membrane ligand; inferred from the human pair; literature supported; stimulation; Ephrins; PMID 11114742, 9330863, 8755474, 22568954, 9576626, 23331499
EPHB1 (Ephrin type-B receptor 1): listed by CellTalkDB, EMBRACE (via LIANA), LIANA consensus, LRdb, NicheNet v1, NicheNet v2, OmniPath ligrecextra, Ramilowski 2015, iTALK; literature supported; predicted; PMID 8755474, 8070404, 7973638
EPHB6 (Ephrin type-B receptor 6): listed by CellTalkDB, EMBRACE (via LIANA), LIANA consensus, LRdb, NicheNet v1, OmniPath ligrecextra, Ramilowski 2015, iTALK; putative; predicted; PMID 32196115
EPHA10 (Ephrin type-A receptor 10): listed by CellTalkDB, Cellinker (via LIANA), ConnectomeDB2025, LIANA consensus, LRdb; PMID 11114742, 15777695
EPHB2 (Ephrin type-B receptor 2): listed by ConnectomeDB2025, NicheNet v1; inferred from the human pair; predicted; PMID 22568954
EPHB3 (Ephrin type-B receptor 3): listed by NicheNet v1; predicted
EPHB4 (Ephrin type-B receptor 4): listed by NicheNet v1; predicted
F8WCM8: listed by OmniPath ligrecextra
TGFBR1 (TGF-beta receptor type-1): listed by NicheNet v1; predicted